MNXR201782: propanoate:NAD+ oxidoreductase

Reaction: propanoate + NAD(+) = NADH + H(+) + acrylate
Mass and charge balanced.
Compounds:
- propanoate (MNXM1094052; chebi:17272), C3H5O2, charge -1, SMILES CCC(=O)[O-]
- NAD(+) (MNXM8; chebi:57540), C21H26N7O14P2, charge -1, SMILES NC(=O)C1=CC=C[N+]([C@@H]2O[C@H](COP(=O)([O-])OP(=O)([O-])OC[C@H]3O[C@@H](N4C=NC5=C4N=CN=C5N)[C@H](O)[C@@H]3O)[C@@H](O)[C@H]2O)=C1
- NADH (MNXM10; chebi:57945), C21H27N7O14P2, charge -2, SMILES NC(=O)C1=CN([C@@H]2O[C@H](COP(=O)([O-])OP(=O)([O-])OC[C@H]3O[C@@H](N4C=NC5=C4N=CN=C5N)[C@H](O)[C@@H]3O)[C@@H](O)[C@H]2O)C=CC1
- H(+) (MNXM1; mnx:PROTON), H, charge 1, SMILES [H+]
- acrylate (MNXM728199; chebi:37080), C3H3O2, charge -1, SMILES C=CC(=O)[O-]
EC numbers: 1.3.1.125 (acrylate reductase)

The same reaction in each source database:
- KEGG R13136 (propanoate:NAD+ oxidoreductase): Propanoate + NAD+ <=> Acrylic acid + NADH + H+
- MetaCyc RXN-23703: propanoate + NAD+ <= acrylate + NADH + H+
- Rhea 72699: acrylate + NADH + H(+) = propanoate + NAD(+)
